Reaction: Heparan sulfate, free chain (MNXM11778) + Protein serine (MNXM728739) = Heparan sulfate proteoglycan (MNXM7411) + H2O (WATER)
Not balanced or not checked.

The same reaction in each source database:
- BiGG: Protein-linked serine residue (glycosaminoglycan attachment site) + Heparan sulfate, free chain = H2O H2O + Heparan sulfate proteoglycan

Names: Heparan sulfate proteoglycan protease, lysosome (endosome)

Source identifiers: BiGG HSPASEly
MetaNetX MNXR100738
